Relations of Homo sapiens CPSF1 in Comparative Toxicogenomics Database, through Pathway Commons
Gene-to-gene relations here were derived automatically, often by joining two papers through a shared chemical. They need not mean that one gene acts on the other.

CPSF1 has its state changed by AQP7 [PMID 11972053, 32406909]; AQP9 [PMID 11972053, 19341753, 32406909]; AS3MT [PMID 28537708, 32406909]; CTSL [PMID 23968587, 32406909]; GSTO1 [PMID 16930657, 32406909]; PNP [PMID 12928150, 19248796, 32406909]; SLCO1B1 [PMID 16479312, 32406909].
CPSF1 is affected by 2-methylcholine [PMID 21179406]; Cuprizon [PMID 34122009]; FR900359 [PMID 37730182]; Selenium [PMID 19244175]; Vitamin E [PMID 19244175]; acrylamide [PMID 32763439]; arsenite(3-) [PMID 32406909]; bathocuproine disulfonic acid [PMID 15477007]; bisphenol A [PMID 37567409]; caffeine [PMID 35688186]; cannabidiol [PMID 34122009]; cisplatin [PMID 21858171]; cobalt dichloride [PMID 19376846]; ivermectin [PMID 32959892]; lead(0) [PMID 28903495]; piroxicam [PMID 21858171]; pyrrolidine dithiocarbamate [PMID 15477007]; ribonucleotide; sodium arsenite [PMID 29361514, 34032870]; valproic acid [PMID 29154799]; volatile organic compound [PMID 20823639].
CPSF1 is in a complex with G3BP1.